Schematic illustration of the major KSHV factors and corresponding targets, by which KSHV modulates the TGF‐B signaling pathway
Viruses as key modulators of the TGF‐β pathway; a double‐edged sword involved in cancer. Habibollah Mirzaei, et al. Rev Med Virol. 2018 Mar;28(2):e1967. PMC7169117, F6

A schematic illustration of the major KSHV factors and corresponding targets, by which KSHV modulates the TGF‐β signaling pathway

Automatic matches of the figure's words to Homo sapiens gene names (unchecked): THBS1, SMAD5, SMAD2
